2-(4-((4-(6-methoxy-3-pyridinyl)-5-(4-(trifluoromethoxy)phenyl)-2-thiazolyl)methoxy)-2-methylphenoxy)acetic acid
Rattus norvegicus, Comparative Toxicogenomics Database, MeSH C573693

2-(4-((4-(6-methoxy-3-pyridinyl)-5-(4-(trifluoromethoxy)phenyl)-2-thiazolyl)methoxy)-2-methylphenoxy)acetic acid results in decreased expression of mRNA:
- Aldh1a1, Aqp1, Atp1a2, Atp1b1, Atp1b3, Cadm1, Cdh1, Col11a1, Col4a1, Col4a5, Col5a1, Cp, Cpm, Efemp1, Gja1, Gstm2, Gstt3, Hif1a, Lama1, Lamb2, Mxra8, Plod2, Pxdn, Slc24a2, Slc24a4, Sod3, Tf (PMID 22193206)

2-(4-((4-(6-methoxy-3-pyridinyl)-5-(4-(trifluoromethoxy)phenyl)-2-thiazolyl)methoxy)-2-methylphenoxy)acetic acid results in increased expression of mRNA:
- Atf3, Btg2, Cebpb, Ddit3, Dnajb5, Dnajb9, Dusp1, Egr1, Emp1, Flnc, Fos, Gadd45g, Hmox1, Hspa1a, Ier2, Jun, Klf2, Klf4, Myo1g, Nqo1, Srxn1, Tnfrsf12a, Tpm3, Tra2b, Trib3 (PMID 22193206)
